Target: USP3
Organism: Homo sapiens
Identifier: Q9Y6I4
Protein name: Ubiquitin carboxyl-terminal hydrolase 3

Regulation collected from pathway and interaction resources:
AR (Androgen receptor) regulates transcription of USP3 [HTRIdb; PMID 20610535]
FOXP3 (Forkhead box protein P3) regulates transcription of USP3 [HTRIdb; PMID 20554955]
hsa-miR-455-5p targets the mRNA of USP3 [miRTarBase; PMID 32918360]
Binding partners, no direction known: UBC [BioGRID, HINT; PMID 10480896, 28190767, 29576527, 34642328, 36114200]

Intercellular roles and location: intracellular